Possible Homo sapiens genes, matched automatically to the figure's text: SNHG12, SP1, MGMT, E2F7

Caption: The molecular basis of chemoresistance in GBM. The major mechanisms of resistance of GBM to alkylating chemotherapy such as temozolomide (TMZ) revolve around DNA repair, cell cycle progression, and anti-apoptosis. One major resistance pathway involves the enzyme O6-MeG DNA methyltransferase (MGMT), which removes TMZ-induced O6 methyl adducts to allow DNA replication to continue. Acquired DNA mismatch repair deficiency also contributes to alkylating agent resistance. As cells acquire TMZ resistance, downregulation of DNA methyltransferase-1 occurs, leading to epigenetic de-repression of oncogenes such as SNHG12 that activate MAPK signaling to lead to inhibition of apoptosis and G1/S transition.
Paper: Molecular Mechanisms of Treatment Resistance in Glioblastoma. Alexander Ou, et al. Int J Mol Sci. 2021 Jan;22(1):351. PMC7794986, F2
Pathway figure: Molecular basis of chemoresistance in GBM
